EC 1.13.11.28: 2,3-dihydroxybenzoate 2,3-dioxygenase (BRENDA)
Reaction: 2,3-Dihydroxybenzoate + O2 = 2-carboxy-cis,cis-muconate
Class: Oxidoreductases > Acting on single donors with incorporation of molecular oxygen (oxygenases) > With incorporation of two atoms of oxygen
Synonyms: 2,3-dihydroxybenzoate 2,3-oxygenase

Protein in Tecoma stans: studied in [Sharma 1975a, Sharma 1975b]
Natural substrates and products in Tecoma stans: 2,3-dihydroxybenzoate + O2 -> 2-carboxy-cis,cis-muconate [Sharma 1975a]; 2,3-dihydroxybenzoate + O2 -> 2-carboxy-cis,cis-muconate (enzyme of the beta-ketoadipate pathway) [Sharma 1975b]
Substrates and products in Tecoma stans: 2,3-dihydroxy-p-cumate + O2 -> 2-carboxy-4-isopropyl-cis,cis-muconate (28% of activity) [Sharma 1975a]; 2,3-dihydroxy-p-toluate + O2 -> 2-carboxy-4-methyl-cis,cis-muconate (38% of activity) [Sharma 1975a]; 2,3-dihydroxybenzoate + O2 -> 2-carboxy-cis,cis-muconate [Sharma 1975b]
Metals and ions in Tecoma stans: Cu2+ [Sharma 1975a]
Inhibitors (-) in Tecoma stans: 2-mercaptoethanol (preincubation with substrate protects against inactivation) [Sharma 1975a]; 8-hydroxyquinoline (reversible by addition of Cu2+) [Sharma 1975a, Sharma 1975b]; Ag+ [Sharma 1975a, Sharma 1975b]; azide [Sharma 1975a, Sharma 1975b]; CN- [Sharma 1975a, Sharma 1975b]; diethyldithiocarbamate (reversible by addition of Cu2+) [Sharma 1975a, Sharma 1975b]; dithiothreitol (preincubation with substrate protects against inactivation) [Sharma 1975a]; Fe2+ [Sharma 1975a, Sharma 1975b]; Fe3+ [Sharma 1975a, Sharma 1975b]; glutathione (reduced form, preincubation with substrate protects against inactivation) [Sharma 1975a]; Hg2+ [Sharma 1975a, Sharma 1975b]; iodoacetate (preincubation with substrate protects against inactivation) [Sharma 1975a]; L-cysteine (preincubation with substrate protects against inactivation) [Sharma 1975a]; Mg2+ [Sharma 1975a]; N-ethylmaleimide (preincubation with substrate protects against inactivation) [Sharma 1975a]; Neocuproine (reversible by addition of Cu2+) [Sharma 1975a, Sharma 1975b]; p-chloromercuribenzoate (preincubation with substrate protects against inactivation) [Sharma 1975a]; Salicylaldoxime (reversible by addition of Cu2+) [Sharma 1975a, Sharma 1975b]; Sulfide [Sharma 1975a, Sharma 1975b]; arsenite [Sharma 1975b]; Cd2+ [Sharma 1975b]; Co2+ [Sharma 1975b]; F- [Sharma 1975b]; glutathione (no inhibition of chloroplast enzyme) [Sharma 1975b]; Mg2+ (no inhibition of chloroplast enzyme) [Sharma 1975b]; N-ethylmaleimide [Sharma 1975b]; p-chloromercuribenzoate [Sharma 1975b]; Semicarbazide [Sharma 1975b]
KM in Tecoma stans: 65 mM for 2,3-Dihydroxybenzoate [Sharma 1975a]
Localisation in Tecoma stans: chloroplast [Sharma 1975b]; soluble [Sharma 1975b]
Source tissue in Tecoma stans: leaf [Sharma 1975a, Sharma 1975b]
pH optimum in Tecoma stans: 5.2 [Sharma 1975a]; 5.6 [Sharma 1975b]
pH range in Tecoma stans: 7 (no activity above pH 7) [Sharma 1975b]
Temperature optimum in Tecoma stans: 30 °C [Sharma 1975a, Sharma 1975b]
Temperature range in Tecoma stans: 60 °C (30% of activity) [Sharma 1975b]
Thermal stability in Tecoma stans: -20 °C (cannot be stored at -20°C except as ammonium sulfate precipitate or adsorbed to tricalcium phosphate gel) [Sharma 1975a]; extremely labile, crude preparation loses 50% of activity within 3-4 h at pH 5.2 [Sharma 1975a]; 55 °C (complete inactivation after 20 min, addition of 0.006 mM substrate protects against inactivation for 15 min) [Sharma 1975a]; half-life of chloroplast enzyme is 8-9 h [Sharma 1975b]
Stability in Tecoma stans: chloroplast enzyme more stable than soluble enzyme [Sharma 1975b]
Purification in Tecoma stans: partial [Sharma 1975a]

References:
[Sharma 1975a] Sharma, H.K.; Vaidyanathan, C.S. A new mode of ring cleavage of 2,3-dihydroxybenzoic acid in Tecoma stans (L.). Partial purification and properties of 2,3-dihydroxybenzoate 2,3-oxygenase (1975), Eur. J. Biochem., 56, 163-171.
[Sharma 1975b] Sharma, H.K.; Vaidyanathan, C.S. 2,3-Dihydroxybenzoate 2,3-oxygease from the chloroplast fraction of Tecoma stans (1975), Phytochemistry, 14, 2135-2139.